N(7)-methylguanine-tRNA biosynthesis in Malacoplasma penetrans (strain HF-2) (Mycoplasma penetrans)

Class: tRNA modification

Member: tRNA (guanine-N(7)-)-methyltransferase, gene trmB (MYPE2880), UniProt Q8EWB6, EC 2.1.1.33
  guanosine(46) in tRNA + S-adenosyl-L-methionine = N(7)-methylguanosine(46) in tRNA + S-adenosyl-L-homocysteine [RHEA:42708]
  Evidence for the pathway: by sequence model
